# Bcl2l11 (BCL2 like 11)

Organism: Mus musculus
Source: PhosphoSitePlus regulatory sites

Modified sites with a known effect (9):
- S55 phosphorylation: GDRCPHGsPQGPLAP | function: protein degradation; molecular association, regulation | process: apoptosis, altered; apoptosis, inhibited | protein binding: BAX (disrupted) | PMID 15486085; 17105963; 18498746
- S65 phosphorylation: GPLAPPAsPGPFATR | function: protein degradation; molecular association, regulation | process: apoptosis, altered; apoptosis, induced; apoptosis, inhibited | protein binding: BAX (disrupted) | PMID 12818176; 15486085; 17105963; 18498746
- S73 phosphorylation: PGPFATRsPLFIFVR | function: protein degradation | process: apoptosis, inhibited | PMID 18498746
- Y92 phosphorylation: LSRSSSGyFSFDTDR | function: protein stabilization | process: apoptosis, inhibited | PMID 29391601
- S100 phosphorylation: FSFDTDRsPAPMSCD | function: protein stabilization; molecular association, regulation | process: apoptosis, altered; apoptosis, induced | protein binding: Bcl-2 (induced); Bcl-xL (induced); BAX (disrupted) | PMID 15486085; 23832115
- S105 phosphorylation: DRSPAPMsCDKSTQT | function: protein degradation | process: apoptosis, inhibited | PMID 17105963
- T112 phosphorylation: SCDKSTQtPSPPCQA | function: protein stabilization; molecular association, regulation | process: apoptosis, altered; apoptosis, induced | protein binding: Bcl-2 (induced); Bcl-xL (induced) | PMID 18498746; 19841067; 23832115
- S114 phosphorylation: DKSTQTPsPPCQAFN | function: protein stabilization; molecular association, regulation | process: apoptosis, induced | protein binding: Bcl-2 (induced); Bcl-xL (induced) | PMID 23832115
- Y161 phosphorylation: GDEFNETyTRRVFAN | domain Bclx_interact | function: protein stabilization | process: apoptosis, inhibited | PMID 29391601

Protein type: Apoptosis
UniProt: O54918
